Kinetic measurements of one enzymatic reaction
Human immunodeficiency virus 1: RNA-directed DNA polymerase (EC 2.7.7.49), gag-pol (P12497). Source: Tanshinones as selective and slow-binding inhibitors for SARS-CoV cysteine proteases (PMID 22884354).
  forward direction; inhibited by Tanshinone IIA
  forward direction; inhibited by Methyl tanshinonate
  forward direction; inhibited by Cryptotanshinone
  forward direction; inhibited by Tanshinone I
  forward direction; inhibited by Dihydrotanshinone I
  forward direction; inhibited by Rosmariquinone

Reaction: QXL520-GABA-Ser-Gln-Asn-Tyr-Pro-Ile-Val-Gln-Lys(HilyteFluor488)-NH2 <-> Pro-Ile-Val-Gln-Lys(HilyteFluor488)-NH2 + QXL520-GABA-Ser-Gln-Asn-Tyr (SABIO-RK)